Organism: Homo sapiens
Specific function: Essential for elastic fiber formation, is involved in the assembly of continuous elastin (ELN) polymer and promotes the interaction of microfibrils and ELN (PubMed:18185537). Stabilizes and organizes elastic fibers in the skin, lung and vasculature (By similarity). Promotes adhesion of endothelial cells through interaction of integrins and the RGD motif. Vascular ligand for integrin receptors which may play a role in vascular development and remodeling (PubMed:10428823). May act as an adapter that mediates the interaction between FBN1 and ELN (PubMed:17255108).
Domains: EGF_CA (PF07645), cEGF (PF12662)

## Associated metabolites
Elastin

## Gene Ontology
Biological process: cell-matrix adhesion; secretion; extracellular matrix organization; elastic fiber assembly; protein localization to cell surface; regulation of removal of superoxide radicals
Cellular component: extracellular matrix; collagen-containing extracellular matrix; extracellular vesicular exosome; extracellular region; extracellular space
Molecular function: integrin binding; protein homodimerization activity; calcium ion binding; protein C-terminus binding

## References
PMID 15489334, PMID 12975309, PMID 16303743, PMID 24275569, PMID 10428823, PMID 15790312, PMID 17255108, PMID 19570982, PMID 19617354, PMID 12189163, PMID 12618961, PMID 15269314, PMID 17035250, PMID 16652333, PMID 18185537, PMID 19194475, PMID 20007835, PMID 21576112, PMID 23328402

Protein: Fibulin-5 (gene FBLN5, UniProt Q9UBX5, HMDBP13384); also called FIBL-5, Developmental arteries and neural crest EGF-like protein, Urine p50 protein, Dance, UP50